MNXR157176: Exchange of TrpHisMet

Reaction: Tryptophanyl-Histidyl-Methionine [side 1] = Tryptophanyl-Histidyl-Methionine [side 2]
Mass and charge balanced. Transport between compartments.
Compounds:
- Tryptophanyl-Histidyl-Methionine (MNXM744937; biggM:trphismet), C22H28N6O4S, charge 0, SMILES CSCC[C@@H](NC(=O)[C@H](CC1=CNC=N1)NC(=O)[C@H](N)CC1=CNC2=C1C=CC=C2)C(=O)O

The same reaction in each source database:
- BiGG EX_trphismet_e (Exchange of TrpHisMet): Tryptophanyl-Histidyl-Methionine [model boundary] = Tryptophanyl-Histidyl-Methionine [extracellular]
